Curated chemical-gene interactions, Comparative Toxicogenomics Database
Organism: Rattus norvegicus

The compound results in increased methylation of gene:
- Aaas, Acot12, Actl6b, Adcyap1r1, Adra1d, Aldh1b1, Alkal1, Amdhd1, Ano1, Aqp5, Arhgef25, Art5, Asic2, Atp12a, Atp2a3, B3gat2, Begain, Bfsp1, Bhlhe23, Bhmt2, Brinp2, C10h17orf107, C1ql2, C2h1orf56, C8h11orf97, Cacna1b, Cacna2d1, Cacnb1, Cacng2, Casr, Cbln1, Cbln4, Ccdc185, Cfap206, Chrna7, Cldn1, Clmp, Clvs2, Col2a1, Coro1a, Cpne9, Cpxm1, Crym, Ctnna2, Ctsz, Cyp7b1, Dcdc2c, Ddx3, Des, Dlgap2, Dmgdh, Dmrt2, Dnaaf6, Dnm3, Dok5, Dpysl4, Drd2, Drd5, Eif5, Elmod1, Elovl2, Ephx4, Fam181b, Fbxl7, Fbxw9, Fezf2, Foxb2, Foxe3, Foxg1, Foxred2, Fstl1, Fstl5, Fundc2, Gabra5, Gabrb3, Gabrq, Gad2, Galnt17, Galnt9, Galr1, Gbx2, Gcgr, Gdap1l1, Gjd2, Gp1bb, Gpc2, Gpr12, Gpr26, Gpr6, Gpx7, Gria2, Grin1, Gsx1, Gucy1a2, Hcn1, Hmx1, Hoxc10, Hoxc12, Hs3st3a1, Igf2, Irx1, Isl1, Itga4, Jam3, Kazn, Kcnb1, Kcnd3, Kcne5, Kcnj11, Kcnk9, Kcnq5, Khdrbs3, Krt87, Lgi2, Lhfpl4, Lhfpl5, Lhx5, Lhx8, Lrrc24, Lrrtm1, Macroh2a2, Map10, Marchf11, Mdga2, Mdk, Mei1, Mfap2, Mir219-2, Mir219b, Mir935, Mmp23, Mpped1, Mpst, Msh4, Nalcn, Nefm, Nell1, Neurod1, Nfasc, Nkapl, Nkx2-3, Nkx6-1, Nmnat2, Nox4, Npas4, Npb, Npbwr1, Nphs2, Npr2, Nptx2 (PMID 37958445)
- Nr2e1, Nr2f2, Nradd, Ntf3, Ntm, Nxph1, Opcml, Oxct2b, Papolb, Pax2, Pax3, Pax7, Pcbp3, Pcdh11x, Pcdhac1, Pcdhac2, Pclo, Pctp, Pde4d, Pde8a, Peg12, Pex5l, Phox2a, Pitx2, Piwil1, Pld5, Plod2, Polg, Prkcb, Prmt8, Prrx2, Ptprm, Ptprn, Ptprn2, Ptpro, Ranbp17, Rbm46, Robo2, Ror2, Samd14, Sarm1, Scara3, Sema5a, Septin9, Sez6l, Sfrp5, Shc3, Shisa3, Shisa7, Sim1, Six2, Slc12a5, Slc32a1, Slc34a2, Slc5a8, Slc6a3, Sp9, Spaca1, Spata18, Spata32, Speg, Spesp1, Sprn, Sstr4, St8sia3, St8sia4, Stc2, Stxbp6, Tbc1d10b, Tbx20, Tbxt, Tcerg1l, Tdrd6, Tead2, Tektl1, Thbs4, Tlx1, Tmem132d, Tmem179, Tmem35b, Tpst1, Tram1l1, Trank1, Trpc6, Tspan9, Tuba1b, Ubqln2, Unc5d, Usp13, Vgll2, Vstm4, Zfpm2, Zic1, Zic3 (PMID 37958445)

The compound results in decreased expression of mRNA:
- A2m, Abca8a, Abcc9, Abi3bp, Adamts19, Adamts2, Adh1c, Adipoq, Ahrr, Cyp1a1, Antxr1, Aoc3, Ar, Arhgap28, Avpr1a, Axin2, Bmp5, Boc, C1qtnf3, C1r, C1s, Calcrl, Ca3, Ccdc80, Ccl11, Ccl21, Ccr2, Cd4, Cd53, Cd74, Cdkn1c, Chodl, Cntfr, Col14a1, Col15a1, Col1a1, Col1a2, Col3a1, Col6a1, Colec12, Cpm, Cpxm1, Creb3l1, Ctsh, Cybrd1, Cyfip2, Cyp1b1, Ccn1, Dkk2, Dnah9, Eno2, Enpp2, Gask1b, Fbln1, Fbln5, Fbn1, Fcgr2b, Fgl2, Gas6, Gata5, Gfra2, Gpc3, Gxylt2, Hacd4, Hhip, Hspb6, Htra3, Igf1, Igfbp4, Igsf10, Il33, Itga11, Itm2a, Kcnd3, Kcnmb1, Krt20, Lgr5, Lpl, Lrat, Lrrc55, Lrrn4, Lum, Map1b, Mapre2, Matn2, Mfap5, Ncam1, Nrp2, Ogn, Olfml2b, Opcml, P2ry13, Pdgfra, Pi15, Pla2g2a, Plagl1, Plekhh2, Pltp, Rarres2, Rhoj, RT1-Da, Scp2, Scube2, Selenbp1, Serpinf1, Serping1, Sfrp2, Shisa6, Srpx, Stmn2, Susd2, Tbx20, Tgfbi, Tgm2, Thbs2, Thy1, Tnc, Tnfsf10, Wfdc21 (PMID 37567419)
- Arhgef25, Asic2, Atp2a3, Brinp2, Cacna1b, Clmp, Coro1a, Ctsz, Cyp7b1, Des, Foxe3, Fstl1, Gpx7, Hcn1, Kcnq5, Macroh2a2, Mfap2, Mpst, Nmnat2, Npr2, Pcbp3, Pclo, Peg12, Pitx2, Polg, Prkcb, Prrx2, Ptprm, Robo2, Scara3, Sema5a, Sprn, Stxbp6 (PMID 37958445)
- Bckdk, Cdh8, Cdkn2a, Celsr3, COL2A1A, Fev, GPRK2, Hapln2, Hoxa1, Hoxa2, Inhbe, Pde3b, Pdk4, Reg3b, Scn2a, Spon1, Tshr, Vdr, Vegfd (PMID 16122865)
- Abcb1a, Cdkn2b, Cebpg, Cpd, Eef1a1, Itgb1, Itgb6, Jag1, Jak2, Pak2, Pou3f1, Rab14, Rock1, Slc11a2, Top2a (PMID 17720352)
- Cdkn1a, Krt18, Mapk8, Msh2, Tnfrsf1a (PMID 17481689)
- Gsta2 (PMID 16436460)

The compound results in increased expression of mRNA:
- Arf6, Atf4, Bad, Bax, Bex3, Bok, Calm2, Calu, Cap1, Casp3, Cat, Cd2, Cdc123, Cdc37, Cdc5l, Cdh1, Comp, Egfr, Emb, Foxq1, Fth1, Ftl1, Gadd45a, Gak, Gdi2, Gpx1, Grn, Grpel1, Gstp1, Gtf2f2, H1f0, Hspa5, Hspd1, Hspe1, Irf1, Itgb1, Lgals3, Lman1, Mbtps1, Mfge8, Mgst1, Mt1a, Mta1, Nbl1, Nfic, Ninj1, Pacsin2, Pdcd2, Prdx2, Preb, Prkcz, Ptk2b, Rab10, Rab14, Rab1a, Rab7a, Ralgds, Ramp1, Ran, Rock2, Sgk1, Sod1, Txn1, Txn2, Usf2, Ywhaq (PMID 16122865)
- Akr1b15, Aldh1a1, Areg, Arrdc4, Aspm, Ccna2, Ccnb2, Cenpe, Cenpf, Cks2, Depdc1, Ect2, Gpx2, Kif11, Kif20a, Kif20b, Kif4a, Knl1, Krt14, Lypd3, Mall, Mki67, Mmp13, Ncapg, Nuf2, Or6c6i, Pdk4, Prc1, Prom1, Rrm2, Serpinb8, Sgo2, Slc7a11, Sult1b1, Tfrc, Top2a, Tpx2, Upk3bl1, Vwa5a (PMID 37567419)
- Actn1, Aqp7, Bmpr1a, Capn9, Cdk9, Chek2, Fgf9, Glrx, Kif1b, Nfia, Notch3, Pld2, Pold1, Slc2a4, Slc6a6, Tp53, Ubd, Ube2d3, Usp2 (PMID 17720352)
- Ccnd1, Cyp1a2, Cyp2b1, Cyp3a23-3a1, Faslg, Gjb1, Gsta2, Igf1r, Itih3, Mdm2, Ogg1, Pcna, Prkca, Prkcg, Tgfbr2 (PMID 17481689)
- Abcb1a, Abcc1, Abcc2, Abcc3, Gstm1 (PMID 16436460)
- Birc5, Mmp9 (PMID 32474354)
- Chuk, Nfkb1 (PMID 26617437)
- Ptgs2 (PMID 24832369)

The compound results in increased expression of protein:
- Abcb1a, Abcc1, Abcc2, Abcc3, Gstm1, Gstp1 (PMID 16436460)
- Aldh1a1, Krt14 (PMID 33211169)
- Birc5, Mmp9 (PMID 32474354)
- Ccnd1, Ptgs2 (PMID 12151359)
- Chuk, Ikbkb (PMID 26617437)
- Ctnnb1, Slc1a5 (PMID 37393816)
- Raf1, Vegfa (PMID 32890875)
- Pcna (PMID 24832369)

The compound affects the expression of mRNA:
- Ccnd2, Cdh13, Notch1 (PMID 17720352)

The compound results in decreased expression of protein:
- Cdkn1a (PMID 12151359)
- Gsta2 (PMID 16436460)
- Tnf (PMID 24832369)

The compound results in increased activity of protein:
- Casp3 (PMID 15276415)
- Cat (PMID 32474354)

The compound results in increased secretion of protein:
- Il1b (PMID 26617437)
- Tgfb1 (PMID 24832369)

The compound results in decreased activity of protein:
- Cat (PMID 24095718)

The compound results in decreased expression of:
- Snca (PMID 25639566)

Interactions in context:
- the compound results in increased expression of and results in increased phosphorylation of AKT1 protein (PMID 32890875)
- [sodium arsenite results in increased abundance of the compound] which results in increased expression of AS3MT protein (PMID 39746780)
- the compound inhibits the reaction [sodium arsenite results in increased expression of BIRC5 protein] (PMID 32474354)
- monoisoamyl-2,3-dimercaptosuccinate inhibits the reaction [the compound results in increased expression of BIRC5 mRNA] (PMID 32474354)
- benzoylcarbonyl-aspartyl-glutamyl-valyl-aspartyl-fluoromethyl ketone inhibits the reaction [CASP3 protein results in increased susceptibility to the compound] (PMID 15276415)
- Buthionine Sulfoximine inhibits the reaction [the compound results in increased activity of CASP3 protein] (PMID 15276415)
- CASP3 protein results in increased susceptibility to the compound (PMID 15276415)
- benzyloxycarbonyl-isoleucyl-glutamyl-threonyl-aspartic acid fluoromethyl ketone inhibits the reaction [CASP8 protein results in increased susceptibility to the compound] (PMID 15276415)
- CASP8 protein results in increased susceptibility to the compound (PMID 15276415)
- benzyloxycarbonyl-leucyl-glutamyl-histidyl-aspartic acid fluoromethyl ketone inhibits the reaction [CASP9 protein results in increased susceptibility to the compound] (PMID 15276415)
- CASP9 protein results in increased susceptibility to the compound (PMID 15276415)
- [CAT protein results in decreased oxidation of dimethylarsinous acid] which results in decreased chemical synthesis of the compound (PMID 18619986)
- monoisoamyl-2,3-dimercaptosuccinate inhibits the reaction [the compound results in increased activity of CAT protein] (PMID 32474354)
- [the compound co-treated with Diethylnitrosamine] results in increased expression of CYP2B1 mRNA (PMID 12115560)
- [the compound co-treated with Diethylnitrosamine] results in increased expression of CYP2B1 protein (PMID 12115560)
- [the compound co-treated with Diethylnitrosamine] results in increased expression of CYP2B2 mRNA (PMID 12115560)
- the compound results in increased expression of and results in increased phosphorylation of ERBB2 protein (PMID 32890875)
- the compound results in increased expression of and results in increased phosphorylation of JAK2 protein (PMID 32890875)
- the compound results in increased expression of and results in increased phosphorylation of MAPK1 protein (PMID 32890875)
- the compound results in increased expression of and results in increased phosphorylation of MAPK3 protein (PMID 32890875)
- monoisoamyl-2,3-dimercaptosuccinate inhibits the reaction [the compound results in increased expression of MMP9 protein] (PMID 32474354)
- the compound results in increased expression of and affects the localization of NFKB1 protein (PMID 26617437)
- 3,3'-diindolylmethane inhibits the reaction [[Butylhydroxybutylnitrosamine co-treated with the compound] results in increased expression of NUMA1 protein] (PMID 26251508)
- [Butylhydroxybutylnitrosamine co-treated with the compound] results in increased expression of NUMA1 protein (PMID 26251508)
- lupeol inhibits the reaction [[Butylhydroxybutylnitrosamine co-treated with the compound] results in increased expression of NUMA1 protein] (PMID 26251508)
- 3,3'-diindolylmethane inhibits the reaction [[Butylhydroxybutylnitrosamine co-treated with the compound] results in decreased expression of PTEN protein] (PMID 26251508)
- [Butylhydroxybutylnitrosamine co-treated with the compound] results in decreased expression of PTEN protein (PMID 26251508)
- lupeol inhibits the reaction [[Butylhydroxybutylnitrosamine co-treated with the compound] results in decreased expression of PTEN protein] (PMID 26251508)
- 3,3'-diindolylmethane inhibits the reaction [[Butylhydroxybutylnitrosamine co-treated with the compound] results in increased expression of PTGS2 protein] (PMID 26251508)
- [Butylhydroxybutylnitrosamine co-treated with the compound] results in increased expression of PTGS2 protein (PMID 26251508)
- lupeol inhibits the reaction [[Butylhydroxybutylnitrosamine co-treated with the compound] results in increased expression of PTGS2 protein] (PMID 26251508)
- 3,3'-diindolylmethane inhibits the reaction [[Butylhydroxybutylnitrosamine co-treated with the compound] results in increased phosphorylation of RELA protein] (PMID 26251508)
- [Butylhydroxybutylnitrosamine co-treated with the compound] results in increased phosphorylation of RELA protein (PMID 26251508)
- lupeol inhibits the reaction [[Butylhydroxybutylnitrosamine co-treated with the compound] results in increased phosphorylation of RELA protein] (PMID 26251508)
- the compound results in increased expression of and results in increased phosphorylation of SRC protein (PMID 32890875)
- the compound results in increased expression of and results in increased phosphorylation of STAT3 protein (PMID 32890875)
- 3,3'-diindolylmethane inhibits the reaction [[Butylhydroxybutylnitrosamine co-treated with the compound] results in increased expression of TNF protein] (PMID 26251508)
- [Butylhydroxybutylnitrosamine co-treated with the compound] results in increased expression of TNF protein (PMID 26251508)
- lupeol inhibits the reaction [[Butylhydroxybutylnitrosamine co-treated with the compound] results in increased expression of TNF protein] (PMID 26251508)

Effects on cell and tissue processes:
- acivicin inhibits the reaction [the compound results in increased cell death], in Cell Line, Liver, Epithelial Cells (PMID 12018983)
- Aminooxyacetic Acid inhibits the reaction [the compound results in increased cell death], in Cell Line, Liver, Epithelial Cells (PMID 12018983)
- Buthionine Sulfoximine inhibits the reaction [the compound results in increased cell death], in Cell Line, Liver, Epithelial Cells (PMID 12018983)
- the compound results in increased cell death, in Cell Line, Liver, Epithelial Cells (PMID 12018983)
- the compound results in increased cell death, in Neurons, Cells, Cultured (PMID 25639566)
- Carmustine inhibits the reaction [the compound results in increased cell death], in Cell Line, Liver, Epithelial Cells (PMID 12018983)
- diethyl maleate inhibits the reaction [the compound results in increased cell death], in Cell Line, Liver, Epithelial Cells (PMID 12018983)
- Ethacrynic Acid inhibits the reaction [the compound results in increased cell death], in Cell Line, Liver, Epithelial Cells (PMID 12018983)
- the compound results in increased cell population proliferation, in Urinary Bladder, Epithelial Cells (PMID 32890875)
- [the compound results in increased cell population proliferation] which results in increased expression of CCND1 protein, in Urinary Bladder, Epithelial Cells (PMID 32890875)
- [the compound results in increased cell population proliferation] which results in increased expression of MKI67 protein, in Urinary Bladder, Epithelial Cells (PMID 32890875)
- [the compound results in increased cell population proliferation] which results in increased expression of PCNA protein, in Urinary Bladder, Epithelial Cells (PMID 32890875)
- the compound results in increased cellular response to DNA damage stimulus, in Serum (PMID 32474354)
- the compound results in increased cellular response to DNA damage stimulus, in Urinary Bladder (PMID 32474354)
- [the compound results in increased cellular response to DNA damage stimulus] which results in increased abundance of 8-Hydroxy-2'-Deoxyguanosine, in Serum (PMID 32474354)
- [the compound results in increased cellular response to DNA damage stimulus] which results in increased abundance of 8-Hydroxy-2'-Deoxyguanosine, in Urinary Bladder (PMID 32474354)
- monoisoamyl-2,3-dimercaptosuccinate inhibits the reaction [[the compound results in increased cellular response to DNA damage stimulus] which results in increased abundance of 8-Hydroxy-2'-Deoxyguanosine], in Urinary Bladder (PMID 32474354)
- the compound affects glutathione metabolic process, in Kidney (PMID 24095718)
- the compound affects glutathione metabolic process, in Serum (PMID 32474354)
- the compound affects glutathione metabolic process, in Urinary Bladder (PMID 32474354)
- the compound affects glutathione metabolic process, in Urinary Bladder, Cell Line, Tumor (PMID 32474354)
- [the compound affects glutathione metabolic process] which results in decreased abundance of Glutathione, in Serum (PMID 32474354)
- [the compound affects glutathione metabolic process] which results in decreased abundance of Glutathione, in Urinary Bladder (PMID 32474354)
- [the compound affects glutathione metabolic process] which results in decreased abundance of Glutathione, in Urinary Bladder, Cell Line, Tumor (PMID 32474354)
- monoisoamyl-2,3-dimercaptosuccinate inhibits the reaction [[the compound affects glutathione metabolic process] which results in decreased abundance of Glutathione], in Serum (PMID 32474354)
- monoisoamyl-2,3-dimercaptosuccinate inhibits the reaction [[the compound affects glutathione metabolic process] which results in decreased abundance of Glutathione], in Urinary Bladder, Cell Line, Tumor (PMID 32474354)
- the compound affects lipid catabolic process, in Serum (PMID 32474354)
- the compound affects lipid catabolic process, in Urinary Bladder (PMID 32474354)
- [the compound affects lipid catabolic process] which results in increased abundance of Thiobarbituric Acid Reactive Substances, in Serum (PMID 32474354)
- [the compound affects lipid catabolic process] which results in increased abundance of Thiobarbituric Acid Reactive Substances, in Urinary Bladder (PMID 32474354)
- monoisoamyl-2,3-dimercaptosuccinate inhibits the reaction [[the compound affects lipid catabolic process] which results in increased abundance of Thiobarbituric Acid Reactive Substances], in Urinary Bladder (PMID 32474354)
- the compound affects negative regulation of catalase activity, in Liver (PMID 24095718)
- the compound results in increased positive regulation of NIK/NF-kappaB signaling, in Urinary Bladder, Epithelium (PMID 26617437)
- [the compound results in increased positive regulation of NIK/NF-kappaB signaling] which affects the localization of NFKB1 protein, in Urinary Bladder, Epithelium (PMID 26617437)
- [the compound results in increased positive regulation of NIK/NF-kappaB signaling] which affects the localization of RELA protein, in Urinary Bladder, Epithelium (PMID 26617437)
- the compound affects reactive nitrogen species metabolic process, in Urinary Bladder (PMID 32474354)
- the compound affects reactive nitrogen species metabolic process, in Serum (PMID 32474354)
- [the compound affects reactive nitrogen species metabolic process] which results in increased abundance of Nitrites, in Urinary Bladder (PMID 32474354)
- [the compound affects reactive nitrogen species metabolic process] which results in increased abundance of Nitrites, in Serum (PMID 32474354)
- monoisoamyl-2,3-dimercaptosuccinate inhibits the reaction [[the compound affects reactive nitrogen species metabolic process] which results in increased abundance of Nitrites], in Urinary Bladder (PMID 32474354)
- the compound affects reactive oxygen species metabolic process, in Serum (PMID 32474354)
- the compound affects reactive oxygen species metabolic process, in Urinary Bladder (PMID 32474354)
- the compound affects reactive oxygen species metabolic process, in Urinary Bladder, Cell Line, Tumor, Intracellular Space (PMID 32474354)
- [the compound affects reactive oxygen species metabolic process] which results in increased abundance of Reactive Oxygen Species, in Serum (PMID 32474354)
- [the compound affects reactive oxygen species metabolic process] which results in increased abundance of Reactive Oxygen Species, in Urinary Bladder (PMID 32474354)
- [the compound affects reactive oxygen species metabolic process] which results in increased abundance of Reactive Oxygen Species, in Urinary Bladder, Cell Line, Tumor, Intracellular Space (PMID 32474354)
- monoisoamyl-2,3-dimercaptosuccinate inhibits the reaction [[the compound affects reactive oxygen species metabolic process] which results in increased abundance of Reactive Oxygen Species], in Urinary Bladder (PMID 32474354)
- the compound results in increased superoxide dismutase activity, in Serum (PMID 32474354)
- the compound results in increased superoxide dismutase activity, in Urinary Bladder (PMID 32474354)
- monoisoamyl-2,3-dimercaptosuccinate inhibits the reaction [the compound results in increased superoxide dismutase activity], in Serum (PMID 32474354)
- the compound results in increased wound healing, spreading of cells, in Urinary Bladder, Cell Line, Tumor (PMID 32474354)

Compound: Cacodylic Acid (MeSH D002101)
